MNXR122337: CFI

Reaction: (S)-oxalosuccinate + 2 H(+) + ADP + phosphate = 2-oxoglutarate + CO2 + ATP + H2O
Mass and charge balanced.
EC numbers: 6.4.1.7 (2-oxoglutarate carboxylase)

The same reaction in each source database:
- MetaCyc RXN-8457: ATP + 2-oxoglutarate + CO2 + H2O => oxalosuccinate + ADP + phosphate + 2 H+
- ModelSEED rxn24940 (CFI; 2-oxoglutarate carboxylase; OGC; RXN-8457.c; carboxylating factor for ICDH (incorrect); oxalosuccinate synthetase): ADP + Phosphate + 2 H+ + Oxalosuccinate = H2O + ATP + CO2 + 2-Oxoglutarate
